MNXR136023: fatty-acyl-ACP synthase (n-C14:1ACP), mitochondrial

Reaction: CO2 + (Z)-tetradec-7-enoyl-[acyl-carrier protein] + 3 NADP(+) + ACP + 3 H2O = Dodecanoyl-ACP + Malonyl-acyl-carrierprotein- + O2 + 3 NADPH
Not balanced or not checked.
Compounds:
- CO2 (MNXM13; chebi:16526), CO2, charge 0, SMILES O=C=O
- (Z)-tetradec-7-enoyl-[acyl-carrier protein] (MNXM1469; chebi:76519), C14H25OS*, charge 0, SMILES [*]SC(=O)CCCCC/C=C\CCCCCC
- NADP(+) (MNXM5; chebi:58349), C21H25N7O17P3, charge -3, SMILES NC(=O)C1=CC=C[N+]([C@@H]2O[C@H](COP(=O)([O-])OP(=O)([O-])OC[C@H]3O[C@@H](N4C=NC5=C4N=CN=C5N)[C@H](OP(=O)([O-])[O-])[C@@H]3O)[C@@H](O)[C@H]2O)=C1
- ACP (MNXM740696; seedM:cpd11493)
- H2O (WATER; mnx:WATER), H2O, charge 0, SMILES [H]O[H]
- Dodecanoyl-ACP (MNXM726235; seedM:cpd11468)
- Malonyl-acyl-carrierprotein- (MNXM731940; seedM:cpd11492)
- O2 (MNXM735438; chebi:15379), O2, charge 0, SMILES O=O
- NADPH (MNXM738702; chebi:57783), C21H26N7O17P3, charge -4, SMILES NC(=O)C1=CN([C@@H]2O[C@H](COP(=O)([O-])OP(=O)([O-])OC[C@H]3O[C@@H](N4C=NC5=C4N=CN=C5N)[C@H](OP(=O)([O-])[O-])[C@@H]3O)[C@@H](O)[C@H]2O)C=CC1

The same reaction in each source database:
- ModelSEED rxn09434 (fatty-acyl-ACP synthase (n-C14:1ACP), mitochondrial; FAS141ACPm; fatty-acyl-ACP synthase (n-C14:1ACP)): 3 NADPH + O2 + 2 H+ + Dodecanoyl-ACP + Malonyl-acyl-carrierprotein- = 3 H2O + 3 NADP + CO2 + ACP + Tetradecenoyl-ACP
